Capillary Malformation Without Arteriovenous Malformation
Organism: Homo sapiens
Source: DisGeNet, disease

Members (2):
1. RASA1, STAMBP